Organism: Homo sapiens

Regulation collected from pathway and interaction resources:
GSK3B (Glycogen synthase kinase-3 beta) inhibits [this gene product] [PhosphoSite, REACH, SIGNOR, Sparser, iPTMnet; PMID 19638411, 22467876, 21629754, 25733387]
CDK1 (Cyclin-dependent kinase 1) activates [this gene product] [PhosphoSite, REACH, SIGNOR, Sparser, iPTMnet; PMID 23045552, 33280275]
ABL1 (Tyrosine-protein kinase ABL1) activates [this gene product] [SIGNOR; PMID 24520051]
ATM (Serine-protein kinase ATM) acts on [this gene product] [SPIKE; PMID 17525332]
PLK1 (Serine/threonine-protein kinase PLK1) activates [this gene product] [PhosphoSite, SIGNOR, Sparser; PMID 23045552]
Signalling regulators without a cited paper, each acts on [this gene product]: CDK5 [PhosphoSite]
AR (Androgen receptor) regulates transcription of [this gene product] [HTRIdb; PMID 20610535]
Transcription factors without a cited paper, each regulates transcription of [this gene product]: E2F1 [PAZAR, RegNetwork, TRED, DoRothEA confidence A]
hsa-miR-31 targets the mRNA of [this gene product] [miRecords; PMID 20980827]
hsa-miR-31* targets the mRNA of [this gene product] [miRecords; PMID 20980827]
Phosphorylation at Ser499 by GSK3B [PhosphoSite]
Phosphorylation at Ser503 by GSK3B [PhosphoSite]
Phosphorylation at Ser507 by CDK1 [PhosphoSite]; GSK3B [PhosphoSite]
Phosphorylation at Ser533 by GSK3B [PhosphoSite, REACH, SIGNOR, Sparser; PMID 19638411, 21629754, 25733387]
Phosphorylation at Ser537 by GSK3B [PhosphoSite, REACH, SIGNOR, Sparser; PMID 19638411, 21629754, 25733387]
Phosphorylation at Ser541 by CDK1 [PhosphoSite]; CDK5 [PhosphoSite]
Phosphorylation at Ser733 by GSK3B [PhosphoSite]
Phosphorylation at Ser737 by GSK3B [PhosphoSite]
Phosphorylation at Ser741 by CDK1 [PhosphoSite]; GSK3B [PhosphoSite]
Phosphorylation at Ser775 by CDK1 [PhosphoSite]
Phosphorylation at Ser1012 by CDK1 [PhosphoSite]
Phosphorylation at Ser1013 by CDK1 [PhosphoSite]
Phosphorylation at Ser1027 by PLK1 [PhosphoSite]
Phosphorylation at Ser1029 by CDK1 [PhosphoSite]
Phosphorylation at Ser1034 by PLK1 [PhosphoSite]
Phosphorylation at Ser1053 by PLK1 [PhosphoSite]
Phosphorylation at Ser1092 by PLK1 [PhosphoSite]
Phosphorylation at Ser1234 by CDK1 [REACH, SIGNOR, Sparser; PMID 23045552, 33280275]; PLK1 [SIGNOR, Sparser; PMID 23045552]
Binding partners, no direction known: FEZ1 [HPRD, Lit-BM-17; PMID 16484223]; YWHAE [HINT, IntAct; PMID 35271311, 36931259]; YWHAG [HINT, SPIKE; PMID 33961781, 35271311, 36931259, 17145710]

Intercellular roles and location: intracellular, plasma membrane
NetPath pathways: Thymic stromal lymphopoietin (TSLP)

Target: CLASP2
Identifier: O75122
Protein name: CLIP-associating protein 2